triphenyl phosphate
Caenorhabditis elegans, Comparative Toxicogenomics Database, MeSH C005445

Effects on cell and tissue processes:
- triphenyl phosphate results in decreased nematode larval development (PMID 27566445)
- triphenyl phosphate results in decreased sexual reproduction (PMID 27566445)
